MNXR129561: omega-amidase

Reaction: glutarate (MNXM1021) + 1-propanol (MNXM6396) = Propyl glutarate (MNXM165086) + H2O (WATER)
Not balanced or not checked.
Compounds:
- glutarate (MNXM1021; chebi:30921), C5H6O4, charge -2, SMILES O=C([O-])CCCC(=O)[O-]
- 1-propanol (MNXM6396; chebi:28831), C3H8O, charge 0, SMILES CCCO
- Propyl glutarate (MNXM165086; sabiorkM:25105)
- H2O (WATER; mnx:WATER), H2O, charge 0, SMILES [H]O[H]
EC numbers: 3.5.1.3 (omega-amidase)

The same reaction in each source database:
- SABIO-RK 10254: H2O + Propyl glutarate = Glutarate + 1-Propanol
